KT 5926
Homo sapiens, Comparative Toxicogenomics Database, MeSH C063769

Interactions in context:
- KT 5926 inhibits the reaction [calyculin A results in increased phosphorylation of LCP1 protein] (PMID 14769871)
- KT 5926 inhibits the reaction [Tetradecanoylphorbol Acetate results in increased phosphorylation of LCP1 protein] (PMID 14769871)
